Organism: Malacoplasma penetrans (strain HF-2) (Mycoplasma penetrans)

Member: Phosphate acyltransferase, gene plsX (MYPE3640), UniProt Q8EW41, EC 2.3.1.274
  a fatty acyl-[ACP] + phosphate = an acyl phosphate + holo-[ACP] [RHEA:42292]
  Location: Cytoplasm
  Evidence for the pathway: by sequence model
Member: Glycerol-3-phosphate acyltransferase, gene plsY (MYPE4020), UniProt P59248, EC 2.3.1.275
  an acyl phosphate + sn-glycerol 3-phosphate = a 1-acyl-sn-glycero-3-phosphate + phosphate [RHEA:34075]
  Location: Cell membrane; Multi-pass membrane protein
  Function: Catalyzes the transfer of an acyl group from acyl-phosphate (acyl-PO(4)) to glycerol-3-phosphate (G3P) to form lysophosphatidic acid (LPA). This enzyme utilizes acyl-phosphate as fatty acyl donor, but not acyl-CoA or acyl-ACP.
  Evidence for the pathway: by sequence model

Pathway: phospholipid metabolism (lipid metabolism) in Malacoplasma penetrans (strain HF-2) (Mycoplasma penetrans).
